Alterations in the levels of vesicular trafficking proteins involved in HIV replication in the brains and CSF of patients with HIV-associated neurocognitive disorders
Alterations in the levels of vesicular trafficking proteins involved in HIV replication in the brains and CSF of patients with HIV-associated neurocognitive disorders. Jerel Fields, et al. J Neuroimmune Pharmacol. ;8(5):1197-1209. PMC3973444, F7

This diagram illustrates the major components of the ESCRT pathway hijacked by HIV-1 to facilitate viral replication. ISG-15 is expressed in response to viral infection, and disrupts proper ESCRT pathway function by binding to, and preventing essential associations necessary for vesicle/virus budding. 1) ISG-15 is conjugated to CHMP5 thereby preventing LIP-5:CHMP5 association and subsequent localization to the plasma membrane. 2) Lack of LIP-5:CHMP5 at the plasma membrane prevents VPS-4 associating with its coactivator, LIP-5 and ATPase activity that is essential for virus release. 3) CHMP2A is ISGylated in the presence of CHMP5:ISG-15, which prevents CHMP2A binding to LIP-5 and VPS-4. 4) CHMP6 is ISGylated thereby weakening association with VPS-4. 5) Unbound VPS-4 is released to the cytosol, and viral budding is inhibited. 6) ISG15 expression prevents TSG101 interaction with GAG, and thereby prevents viral budding.

Candidate Homo sapiens genes, from OCR of the figure and alias matching: TSG101, CHMP5, ISG15, CHMP2A, CHMP6
